coniferyl alcohol 9-methyl ester biosynthesis (MetaCyc pathway; reactions matched in BKMS-react)

-  (EC 2.1.1): S-adenosyl-L-methionine + coniferyl alcohol = coniferyl alcohol 9-methyl ether + S-adenosyl-L-homocysteine + H+
   note: natural substrates
   ids: MetaCyc RXN-16476
Gene names in square brackets are Swiss-Prot proteins with that EC number.